A compound

Properties
* Formula: C30H40O2
* Exact mass: 432.3028
* Mol weight: 432.64

Reactions
* Zeaxanthin + Oxygen <=> this compound + (3S)-3-Hydroxycyclocitral (R10843, EC 1.13.11.84)
* this compound + Oxygen <=> Crocetin dialdehyde + (3S)-3-Hydroxycyclocitral (R10844, EC 1.13.11.84)

Pathways
* Biosynthesis of various plant secondary metabolites (map00999)
* Metabolic pathways (map01100)
* Biosynthesis of secondary metabolites (map01110)

The compound described above: beta-Citraurin
KEGG compound C20894
Also called: 3-Hydroxy-beta-apo-8'-carotenal; 3beta-Hydroxy-8'-apo-beta-carotenal

Cross-references
* CAS: 650-69-1
* PubChem: 254741357
